F47A4.5, Protein F47A4.5 (Caenorhabditis elegans)

Lipid-related gene in the LIPID MAPS Proteome Database (LMP008042). Gene ID 181196. UniProt Q20500.

Synonyms: CELE_F47A4.5
Similarity: Contains 6 ANK repeats.
Similarity: Contains patatin domain.
GO process: lipid metabolic process (IEA)
Domains: Acyl transferase/acyl hydrolase/lysophospholipase; Ankyrin repeat; Ankyrin repeat-containing domain; Patatin/Phospholipase A2-related